Candidate Homo sapiens genes, from OCR of the figure and alias matching: ELOVL5, FADS2, FASN, FADS1, ELOVL6, ELOVL2, SCD

Caption: Pathways for hepatic fatty acid synthesis (FASN). (a) The pathway describes the conversion of dietary glucose to palmitate by de novo lipogenesis; the pathway requires acetyl CoA carboxylase (ACC)-1 and fatty acid synthase. Palmitate (16:0) is a product of de novo lipogenesis but is also derived from the diet. Palmitate is subsequently elongated [fatty acid elongase (Elov)l5 and Elovl6] and desaturated [stearoyl CoA desaturase (SCD)] to form C16–18 saturated and monounsaturated (ω7 and ω9) fatty acids. (b) The essential fatty acids, linoleic acid (18:2, ω6) and α-linolenic acid (18:3, ω3), are derived from the diet. These fatty acids are desaturated [fatty acid desaturases (FADS)1 and FADS2] and elongated (Elovl2 and Elovl5) to form the major C20–22 polyunsaturated fatty acids (PUFAs) appearing in cells, i.e., arachidonic acid (ARA; 20:4, ω6) and docosahexaenoic acid (DHA; 22:6, ω3). DHA production requires peroxisomal β-oxidation (p-βOx). C22 PUFAs are retroconverted to C20 PUFAs by p-βOx.
Paper: Fatty Acid–Regulated Transcription Factors in the Liver. Donald B. Jump, et al. Annu Rev Nutr. ;33:249-269. PMC3940310, F2
Pathway figure: Pathways for hepatic fatty acid synthesis (FASN)
